MNXR191404: (3S)-3-amino-3-(3-chloro-4-hydroxyphenyl)propanoyl-[peptidyl-carrier protein],FADH2:oxygen oxidoreductase (5-hydroxylating)

Reaction: FADH2 (MNXM1105762) + (S)-3-Chloro-beta-tyrosyl-[pcp] (MNXM147339) + O2 (MNXM735438) = FAD (MNXM1364149) + 3-Amino-3-(5-chloro-3,4-dihydroxyphenyl)propanoyl-[pcp] (MNXM36324) + H2O (WATER)
Not balanced or not checked.
EC numbers: 1.14.14.15 ((3S)-3-amino-3-(3-chloro-4-hydroxyphenyl)propanoyl-[peptidyl-carrier protein SgcC2] monooxygenase)

The same reaction in each source database:
- KEGG R10731 ((3S)-3-amino-3-(3-chloro-4-hydroxyphenyl)propanoyl-[peptidyl-carrier protein],FADH2:oxygen oxidoreductase (5-hydroxylating)): (S)-3-Chloro-beta-tyrosyl-[pcp] + FADH2 + Oxygen <=> (S)-3-Chloro-4,5-dihydroxy-beta-phenylalanyl-[pcp] + FAD + H2O
- ModelSEED rxn40465 ((3S)-3-amino-3-(3-chloro-4-hydroxyphenyl)propanoyl-[peptidyl-carrier protein SgcC2],FADH2:oxygen oxidoreductase (5-hydroxylating)): O2 + FADH2 + (3S)-3-Amino-3-(3-chloro-4-hydroxyphenyl)propanoyl-[peptidyl-carrier protein SgcC2] = H2O + FAD + 3-Amino-3-(5-chloro-3,4-dihydroxyphenyl)propanoyl-[pcp]
